MNXR149217: o-xylene,ferredoxin:oxygen oxidoreductase (methyl-hydroxylating)

Reaction: 2 a reduced ferredoxin [iron-sulfur] cluster + 2 H(+) + o-xylene + O2 = 2 an oxidized ferredoxin [iron-sulfur] cluster + 2-methylbenzyl alcohol + H2O
Mass and charge balanced.
Compounds:
- a reduced ferredoxin [iron-sulfur] cluster (MNXM169; metacycM:Reduced-ferredoxins), Fe2S2*8, charge 1, SMILES [*][*][Fe+2]1([*][*])[S-2][Fe+3]([*][*])([*][*])[S-2]1
- H(+) (MNXM1; mnx:PROTON), H, charge 1, SMILES [H+]
- o-xylene (MNXM6363; chebi:28063), C8H10, charge 0, SMILES CC1=C(C)C=CC=C1
- O2 (MNXM735438; chebi:15379), O2, charge 0, SMILES O=O
- an oxidized ferredoxin [iron-sulfur] cluster (MNXM178; metacycM:Oxidized-ferredoxins), Fe2S2*8, charge 2, SMILES [*][*][Fe+3]1([*][*])[S-2][Fe+3]([*][*])([*][*])[S-2]1
- 2-methylbenzyl alcohol (MNXM5475; chebi:27724), C8H10O, charge 0, SMILES CC1=C(CO)C=CC=C1
- H2O (WATER; mnx:WATER), H2O, charge 0, SMILES [H]O[H]
EC numbers: 1.14.15.26 (toluene methyl-monooxygenase)

The same reaction in each source database:
- KEGG R05442 (o-xylene,ferredoxin:oxygen oxidoreductase (methyl-hydroxylating)): o-Xylene + Oxygen + 2 Reduced ferredoxin + 2 H+ <=> 2-Methylbenzyl alcohol + 2 Oxidized ferredoxin + H2O
